Complex: Adra1a-Gnaq complex
Organism: Rattus norvegicus
Source: CORUM 5.0

Subunits:
- Adra1a
- Gnaq